ModelSEED biochemistry: EC 1.12.5

2 reactions.

mql7 + H2 <=> Menaquinol
  Hydrogen:quinone oxidoreductase, rxn06288; EC 1.12.5.1; KEGG R02965
H2 + Menaquinones <=> Menaquinols
  quinone-reactive Ni/Fe-hydrogenase, rxn17049; EC 1.12.5.1; MetaCyc 1.12.5.1-RXN; also called bound hydrogenase; hydrogen-ubiquinone oxidoreductase; hydrogen:menaquinone oxidoreductase; hydrogen:quinone oxidoreductase